fgfbp1a (ZFIN:ZDB-GENE-140430-1)
GO-CAM causal activity model. Organism: Danio rerio.

Annotated activities:
- fgfbp1a acts causally upstream of or within fibroblast growth factor receptor signaling pathway [mutant phenotype: PMID 20396962]